Ortholog: riboflavin transport system ATP-binding protein
KEGG ortholog K23513
Symbol: rfuB

## Pathways
* ABC transporters (map02010)
